Organism: Mus musculus
Source: CORUM 5.0

Subunits:
Dach1
Eya1
Six1

Complex: Eya1/3-Dach1/2-Six1 complex